Pathway figure: Cascade between VEGFA, a direct target of BP1, and its downstream target genes in cell proliferation
Paper: Genome-wide Analysis of BP1 Transcriptional Targets in Breast Cancer Cell Line Hs578T. Yongchun Song, et al. Int J Biol Sci. 2009;5(1):1-12. PMC2597730, F7
Automatic matches of the figure's words to Homo sapiens gene names (unchecked): BPI, MB, ERBB3, PER2, SMARCA4, CGA, PLAT, CRH, ID1, GRPR, BRAF, IRS2, SELP, NOS1, AKAP1, PDPK1
Automatic matches of the figure's words to Mus musculus gene names (unchecked): Bpi, Mb, Erbb3, Per2, Smarca4, Cga, Plat, Crh, Id1, Grpr, Braf, Irs2, Selp, Nos1, Akap1, Pdpk1

Caption: Cascade between VEGFA, a direct target of BP1, and its downstream target genes in cell proliferation. VEGFA functional cascades were analyzed by the Pathway Studio 5.0. Genes in the network, red for upregulated and green for down-regulated ones, are the targets of VEGFA, which collectively promote cell proliferation.
